Mmut (MGI:MGI:97239)
GO-CAM causal activity model. Organism: Mus musculus.

Annotated activities:
- Mmut has methylmalonyl-CoA mutase activity [direct assay: PMID 14555645]
- Mmut acts causally upstream of or within post-embryonic development [mutant phenotype: PMID 14555645]
Other statements:
- Mmut (located in mitochondrion (part of brain)) [high throughput direct assay: PMID 14651853]
- Mmut (located in mitochondrion (part of liver)) [high throughput direct assay: PMID 14651853]
- Mmut (located in mitochondrion (part of metanephros)) [high throughput direct assay: PMID 14651853]
- Mmut (located in mitochondrion) [high throughput direct assay: PMID 18614015]